# two-component system, OmpR family, sensor histidine kinase CreC
KEGG ortholog K07641
Symbol: creC
EC: 2.7.13.3

## Pathways
- Two-component system (map02020)

## Functional classification
- KEGG Orthology (KO) > Brite Hierarchies > Protein families: metabolism > Protein kinases
- KEGG Orthology (KO) > Brite Hierarchies > Protein families: signaling and cellular processes > Two-component system
- Enzymes > 2. Transferases > 2.7  Transferring phosphorus-containing groups > 2.7.13  Protein-histidine kinases > 2.7.13.3  histidine kinase
- Protein kinases > Histidine kinases > OmpR family
- Two-component system > OmpR family > CreC-CreB (phosphate regulation)

## Genes in model organisms
- Escherichia coli K-12 MG1655: creC
- Pseudomonas aeruginosa PAO1: creC

## Cross-references
- COG: COG0642
- GO: 0000155

## References
- Yamamoto K et al. Functional characterization in vitro of all two-component signal transduction systems from Escherichia coli. J Biol Chem 280:1448-56 (2005) doi:10.1074/jbc.M410104200
